Kinetic measurements of one enzymatic reaction
Escherichia coli: succinate dehydrogenase (ubiquinone) (EC 1.3.5.1), Q1REK2. Source: Fumarate reductase and succinate oxidase activity of Escherichia coli complex II homologs are perturbed differently by mutation of the flavin binding domain (PMID 16484232).
  - forward direction; inhibited by Malonate, Oxaloacetate; recombinant; pH 8, 30 °C; Km(Succinate) 0.00011 ± 1e-05 M, Ki(Malonate) 2e-06 ± 2e-07 M, Ki(Oxaloacetate) 7e-08 ± 1e-08 M, kcat 110 ± 4 s^-1, kcat/Km(Succinate) 1e+06 M^-1 s^-1
  - reverse direction; recombinant; pH 8, 30 °C; Km(Fumarate) 0.0001 ± 1.2e-05 M, kcat/Km(Fumarate) 2e+04 M^-1 s^-1, kcat 2 ± 0.2 s^-1
  - forward direction; inhibited by Oxaloacetate, Malonate
  - reverse direction

Reaction: Succinate + Ubiquinone <-> Fumarate + Ubiquinol (SABIO-RK)